Pathway figure: The PERK pathway
Paper: The essential biology of the endoplasmic reticulum stress response for structural and computational biologists. Sadao Wakabayashi, et al. Comput Struct Biotechnol J. 2013;6:e201303010. PMC3962220, F4

Caption: The PERK pathway. When PERK detects unfolded proteins in the ER, PERK phosphorylates eIF2α, resulting in translational attenuation and translational induction of ATF4. ATF4 activates the transcription of target genes encoding translation factors, anti-oxidation factors and a transcription factor CHOP. Other kinases such as PKR, GCN2 and HRI also phosphorylate eIF2α, and phosphorylated eIF2α is dephosphorylated by CReP, PP1C-GADD34 and p58IPK.
